Pathway figure: Displays canonical P2Y Purinergic Receptor Signaling pathway identified through Ingenuity Pathway Analysis (IPA)
Paper: Whole-exome sequencing to identify novel biological pathways associated with infertility following pelvic inflammatory disease. Brandie D. Taylor, et al. Sex Transm Dis. ;44(1):35-41. PMC5145761, Figure 2

Caption: Displays canonical P2Y Purinergic Receptor Signaling pathway identified through Ingenuity Pathway Analysis (IPA). Genes highlighted in pink represent focus genes. ADCYL [(AC) adenylate cyclase)] is involved in biological processes including activation of protein kinase A activity and G-protein coupled receptor signaling. ITGA2B [(GpIIB/IIA) integrin subunit alpha 2b)] is involved in cell adhesion, regulation of leukocyte migration and platelet aggregation. PLCD [(PLC) phospholipase C delta 1)] is involved in angiogenesis and is a regulator of cell proliferation. PRKACB [(PKA) protein kinase cAMP-activated catalytic subunit beta)] is involved in activation of protein kinase A activity and G-protein coupled receptor signaling. PRKCH [(PKC) protein kinase C eta)] is involved in cell differentiation and proliferation, apoptosis, and NFκB activity.
